Pathway figure: ER stress in TME remodeling
Paper: Endoplasmic Reticulum Stress in Cancer Progression: A Comprehensive Review of Its Role and Mechanisms. Xin Yu, et al. Int J Med Sci. 2025;22(16). PMC12595437, F4
Automatic matches of the figure's words to Homo sapiens gene names (unchecked): ARG1, XBP1, IFNG, ATF6, MYC, MICA, EIF2A, FOXP3

Caption: ER stress in TME remodeling. ER stress plays a pivotal role in shaping the TME by modulating the behavior of both cancer cells and immune cells, ultimately promoting immune evasion and tumor progression. In cancer cells, ER stress activates specific signaling pathways, such as IRE1α-XBP1s and ATF6, which downregulate MHC-I and MICA. This downregulation hinders recognition by CD8⁺ T cells and natural killer (NK) cells, respectively, enabling cancer cells to escape immune surveillance. Within the TME, ER stress impacts CD8⁺ T cells through the PERK and IRE1α-XBP1s pathways, suppressing the production of T-bet and IFNγ while impairing mitochondrial function, thus weakening their antitumor activity. Meanwhile, Tregs bolster their immunosuppressive effects via the PERK-eIF2α pathway, which upregulates Foxp3, IL-10, and TGF-β. Similarly, MDSCs enhance their immune-suppressive capacity by increasing IL-6 and ARG1 expression through the PERK-CHOP-NRF2 axis. In macrophages, activation of the IRE1α-XBP1s pathway drives the upregulation of PD-L1, IL-6, and IL-23, fostering a pro-tumorigenic milieu. DCs under ER stress, particularly via IRE1α-XBP1s signaling, accumulate lipid droplets and produce PGE2, compromising their antigen presentation capabilities. Additionally, NK cells rely on the IRE1α-XBP1s pathway to support MYC-mediated mitochondrial function, which is critical for their antitumor efficacy
